Disruption of TGF-Beta-mediated tumor suppression in SCLC cells
EZH2 promotes progression of small cell lung cancer by suppressing the TGF-β-Smad-ASCL1 pathway. Fumihiko Murai, et al. Cell Discov. 2015;1:15026. PMC4860843, F8

Disruption of TGF-β-mediated tumor suppression in SCLC cells. (a) In normal lung epithelial cells, TGF-β induces apoptosis through the suppression of ASCL1 expression in a Smad-dependent manner. (b) In SCLC cells, high EZH2 expression attenuates TβRII expression through histone H3K27 tri-methylation. Disruption of TGF-β signaling elevates ASCL1 expression, which in turn protects SCLC cells from apoptosis. SCLC, small cell lung cancer; TGF-β, transforming growth factor-β.

Candidate Homo sapiens genes, from OCR of the figure and alias matching: SMAD2, SMAD3, SMAD4, ASCL1
